Pathway: L-threonine degradation via propanoate pathway
Organism: Klebsiella variicola (strain 342) (Klebsiella pneumoniae)

Class: Amino-acid degradation

Sub-pathway: propanoate from L-threonine
Step 4 of 4: Propionate kinase, gene tdcD (KPK_2016), UniProt B5XVZ8, EC 2.7.2.15
  propanoate + ATP = propanoyl phosphate + ADP [RHEA:23148]
  Cofactors: Mg(2+)
  Evidence for the pathway: by sequence model
